Reaction: Acetyl-CoA + D-Glucosamine 1-phosphate <-> Coenzyme A + N-Acetyl-D-glucosamine 1-phosphate (SABIO-RK)

Escherichia coli: glucosamine-1-phosphate N-acetyltransferase (EC 2.3.1.157), glmU (P0ACC7). Source: Crystal structure of the bifunctional N-acetylglucosamine 1-phosphate uridyltransferase from Escherichia coli: a paradigm for the related pyrophosphorylase superfamily (PMID 10428949).
  D-Glucosamine 1-phosphate + Acetyl-CoA => Coenzyme A + N-Acetyl-D-glucosamine 1-phosphate; recombinant; pH 8.2, 37 °C; kcat 1500 s^-1, Km(D-Glucosamine 1-phosphate) 7e-05 M, concentration(Acetyl-CoA) 0.0005 M, concentration(D-Glucosamine 1-phosphate) 0.0012 M
  D-Glucosamine 1-phosphate + Acetyl-CoA => N-Acetyl-D-glucosamine 1-phosphate + Coenzyme A; recombinant; pH 8.2, 37 °C; kcat 1350 s^-1, concentration(D-Glucosamine 1-phosphate) 0.0012 M, Km(D-Glucosamine 1-phosphate) 7e-05 M, concentration(Acetyl-CoA) 0.0005 M
  D-Glucosamine 1-phosphate + Acetyl-CoA => N-Acetyl-D-glucosamine 1-phosphate + Coenzyme A
  D-Glucosamine 1-phosphate + Acetyl-CoA => Coenzyme A + N-Acetyl-D-glucosamine 1-phosphate
Escherichia coli: glucosamine-1-phosphate N-acetyltransferase (EC 2.3.1.157), glmU (P0ACC7). Source: Dissection of the bifunctional Escherichia coli N-acetylglucosamine-1-phosphate uridyltransferase enzyme into autonomously functional domains and evidence that trimerization is absolutely required for glucosamine-1-phosphate acetyltransferase activity and cell growth (PMID 11084021).
  Acetyl-CoA + D-Glucosamine 1-phosphate => Coenzyme A + N-Acetyl-D-glucosamine 1-phosphate; recombinant; pH 7.4; kcat 1350 s^-1
  Acetyl-CoA + D-Glucosamine 1-phosphate => N-Acetyl-D-glucosamine 1-phosphate + Coenzyme A
  Acetyl-CoA + D-Glucosamine 1-phosphate => Coenzyme A + N-Acetyl-D-glucosamine 1-phosphate
  D-Glucosamine 1-phosphate + Acetyl-CoA => Coenzyme A + N-Acetyl-D-glucosamine 1-phosphate
  D-Glucosamine 1-phosphate + Acetyl-CoA => N-Acetyl-D-glucosamine 1-phosphate + Coenzyme A
Escherichia coli: glucosamine-1-phosphate N-acetyltransferase (EC 2.3.1.157), glmU (P0ACC7). Source: Copurification of glucosamine-1-phosphate acetyltransferase and N-acetylglucosamine-1-phosphate uridyltransferase activities of Escherichia coli: characterization of the glmU gene product as a bifunctional enzyme catalyzing two subsequent steps in the pathway for UDP-N-acetylglucosamine synthesis (PMID 8083170).
  Acetyl-CoA + D-Glucosamine 1-phosphate => Coenzyme A + N-Acetyl-D-glucosamine 1-phosphate; cofactor Mg2+; rate law Michaelis-Menten; recombinant; 37 °C; Km(D-Glucosamine 1-phosphate) 0.00015 M, concentration(D-Glucosamine 1-phosphate) 0 to 0.002 M, concentration(Acetyl-CoA) 0.001 M, concentration(Mg2+) 0.003 M
  Acetyl-CoA + D-Glucosamine 1-phosphate => Coenzyme A + N-Acetyl-D-glucosamine 1-phosphate; cofactor Mg2+; rate law Michaelis-Menten; recombinant; 37 °C; concentration(D-Glucosamine 1-phosphate) 0.002 M, concentration(Acetyl-CoA) 0 to 0.001 M, concentration(Mg2+) 0.003 M, Km(Acetyl-CoA) 0.0006 M
  D-Glucosamine 1-phosphate + Acetyl-CoA => N-Acetyl-D-glucosamine 1-phosphate + Coenzyme A; cofactor Mg2+
  D-Glucosamine 1-phosphate + Acetyl-CoA => N-Acetyl-D-glucosamine 1-phosphate + Coenzyme A; inhibited by N-Acetylmuramate; cofactor Mg2+
Escherichia coli: glucosamine-1-phosphate N-acetyltransferase (EC 2.3.1.157), glmU (P0ACC7). Source: Acetyltransfer precedes uridylyltransfer in the formation of UDP-N-acetylglucosamine in separable active sites of the bifunctional GlmU protein of Escherichia coli (PMID 8555230).
  D-Glucosamine 1-phosphate + Acetyl-CoA => Coenzyme A + N-Acetyl-D-glucosamine 1-phosphate; recombinant; pH 7.6; kcat 77 s^-1, Km(D-Glucosamine 1-phosphate) 0.00025 M, kcat/Km(D-Glucosamine 1-phosphate) 3.1e+05 M^-1 s^-1, concentration(Acetyl-CoA) 0.002 M
  D-Glucosamine 1-phosphate + Acetyl-CoA => N-Acetyl-D-glucosamine 1-phosphate + Coenzyme A; recombinant; pH 7.6; kcat/Km(Acetyl-CoA) 1.7e+05 M^-1 s^-1, concentration(D-Glucosamine 1-phosphate) 0.002 M, kcat 55 s^-1, Km(Acetyl-CoA) 0.00032 M
  Acetyl-CoA + D-Glucosamine 1-phosphate => Coenzyme A + N-Acetyl-D-glucosamine 1-phosphate; recombinant; pH 7.6; concentration(Acetyl-CoA) 0.002 M, Km(D-Glucosamine 1-phosphate) 0.00037 M, kcat 0.5 s^-1, kcat/Km(D-Glucosamine 1-phosphate) 1000 M^-1 s^-1
  Acetyl-CoA + D-Glucosamine 1-phosphate => Coenzyme A + N-Acetyl-D-glucosamine 1-phosphate; recombinant; pH 7.6; Km(Acetyl-CoA) 0.0011 M, concentration(D-Glucosamine 1-phosphate) 0.002 M, kcat/Km(Acetyl-CoA) 400 M^-1 s^-1, kcat 0.4 s^-1
Escherichia coli: glucosamine-1-phosphate N-acetyltransferase (EC 2.3.1.157), glmU (P0ACC7). Source: Probing the role of cysteine residues in glucosamine-1-phosphate acetyltransferase activity of the bifunctional GlmU protein from Escherichia coli: site-directed mutagenesis and characterization of the mutant enzymes (PMID 9733680).
  Acetyl-CoA + D-Glucosamine 1-phosphate => Coenzyme A + N-Acetyl-D-glucosamine 1-phosphate; recombinant; pH 8.2, 37 °C; Km(Acetyl-CoA) 0.0006 M, concentration(Acetyl-CoA) 0.001 M, Km(D-Glucosamine 1-phosphate) 0.00015 M, concentration(D-Glucosamine 1-phosphate) 0.002 M, concentration(unknown compound) 0.0001 to 0.01 mg/ml, kcat 1500 s^-1
  Acetyl-CoA + D-Glucosamine 1-phosphate => Coenzyme A + N-Acetyl-D-glucosamine 1-phosphate; recombinant; pH 8.2, 37 °C; concentration(D-Glucosamine 1-phosphate) 0.002 M, Km(Acetyl-CoA) 0.0002 M, Km(D-Glucosamine 1-phosphate) 0.0002 M, concentration(unknown compound) 0.0001 to 0.01 mg/ml, kcat 1350 s^-1, concentration(Acetyl-CoA) 0.001 M
  Acetyl-CoA + D-Glucosamine 1-phosphate => Coenzyme A + N-Acetyl-D-glucosamine 1-phosphate
  D-Glucosamine 1-phosphate + Acetyl-CoA => Coenzyme A + N-Acetyl-D-glucosamine 1-phosphate
  D-Glucosamine 1-phosphate + Acetyl-CoA => N-Acetyl-D-glucosamine 1-phosphate + Coenzyme A
  Acetyl-CoA + D-Glucosamine 1-phosphate => Coenzyme A + N-Acetyl-D-glucosamine 1-phosphate; recombinant; pH 8.2, 37 °C; concentration(Acetyl-CoA) 0.001 M, concentration(unknown compound) 0.0001 to 0.01 mg/ml, concentration(D-Glucosamine 1-phosphate) 0.002 M, kcat 120 s^-1
Mycobacterium tuberculosis: glucosamine-1-phosphate N-acetyltransferase (EC 2.3.1.157).
  Acetyl-CoA + D-Glucosamine 1-phosphate => N-Acetyl-D-glucosamine 1-phosphate + Coenzyme A; recombinant; pH 7.6, 30 °C; concentration(D-Glucosamine 1-phosphate) 0 to 0.001 M, Vmax 7.482e+04 ± 6367 1/(sec l, concentration(unknown compound) 1.56e-07 M, concentration(Acetyl-CoA) 0 to 0.002 M, Km(Acetyl-CoA) 0.000304 ± 1.556e-05 M, Km(D-Glucosamine 1-phosphate) 0.00024 ± 5.65e-06 M